Organism: Staphylococcus aureus (strain JH1)

Member: D-alanine--D-alanine ligase, gene ddl (SaurJH1_2158), UniProt A6U3G9, EC 6.3.2.4
  2 D-alanine + ATP = D-alanyl-D-alanine + ADP + phosphate + H(+) [RHEA:11224]
  Cofactors: Mg(2+), Mn(2+)
  Location: Cytoplasm
  Function: Cell wall formation.
  Evidence for the pathway: by sequence model
Member: Monofunctional glycosyltransferase, gene mgt (SaurJH1_1962), UniProt A6U2X8, EC 2.4.99.28
  [GlcNAc-(1->4)-Mur2Ac(oyl-L-Ala-gamma-D-Glu-L-Lys-D-Ala-D-Ala)](n)-di-trans,octa-cis-undecaprenyl diphosphate + beta-D-GlcNAc-(1->4)-Mur2Ac(oyl-L-Ala-gamma-D-Glu-L-Lys-D-Ala-D-Ala)-di-trans,octa-cis-undecaprenyl diphosphate = [GlcNAc-(1->4)-Mur2Ac(oyl-L-Ala-gamma-D-Glu-L-Lys-D-Ala-D-Ala)](n+1)-di-trans,octa-cis-undecaprenyl diphosphate + di-trans,octa-cis-undecaprenyl diphosphate + H(+) [RHEA:23708]
  Location: Cell membrane; Single-pass membrane protein
  Evidence for the pathway: by sequence model
Member: Phospho-N-acetylmuramoyl-pentapeptide-transferase, gene mraY (SaurJH1_1266), UniProt A6U102, EC 2.7.8.13
  UDP-N-acetyl-alpha-D-muramoyl-L-alanyl-gamma-D-glutamyl-L-lysyl-D-alanyl-D-alanine + di-trans,octa-cis-undecaprenyl phosphate = Mur2Ac(oyl-L-Ala-gamma-D-Glu-L-Lys-D-Ala-D-Ala)-di-trans,octa-cis-undecaprenyl diphosphate + UMP [RHEA:21920]
  Cofactors: Mg(2+)
  Location: Cell membrane; Multi-pass membrane protein
  Evidence for the pathway: by sequence model
Member: UDP-N-acetylenolpyruvoylglucosamine reductase, gene murB (SaurJH1_0779), UniProt A6TZL7, EC 1.3.1.98
  UDP-N-acetyl-alpha-D-muramate + NADP(+) = UDP-N-acetyl-3-O-(1-carboxyvinyl)-alpha-D-glucosamine + NADPH + H(+) [RHEA:12248]
  Cofactors: FAD
  Location: Cytoplasm
  Function: Cell wall formation.
  Evidence for the pathway: by sequence model
Member: UDP-N-acetylmuramate--L-alanine ligase, gene murC (SaurJH1_1830), UniProt A6U2K6, EC 6.3.2.8
  UDP-N-acetyl-alpha-D-muramate + L-alanine + ATP = UDP-N-acetyl-alpha-D-muramoyl-L-alanine + ADP + phosphate + H(+) [RHEA:23372]
  Location: Cytoplasm
  Function: Cell wall formation.
  Evidence for the pathway: by sequence model
Member: UDP-N-acetylmuramoylalanine--D-glutamate ligase, gene murD (SaurJH1_1267), UniProt A6U103, EC 6.3.2.9
  UDP-N-acetyl-alpha-D-muramoyl-L-alanine + D-glutamate + ATP = UDP-N-acetyl-alpha-D-muramoyl-L-alanyl-D-glutamate + ADP + phosphate + H(+) [RHEA:16429]
  Location: Cytoplasm
  Function: Cell wall formation. Catalyzes the addition of glutamate to the nucleotide precursor UDP-N-acetylmuramoyl-L-alanine (UMA).
  Evidence for the pathway: by sequence model
Member: UDP-N-acetylglucosamine--N-acetylmuramyl-(pentapeptide) pyrophosphoryl-undecaprenol N-acetylglucosamine transferase, gene murG (SaurJH1_1507), UniProt A6U1N8, EC 2.4.1.227
  Mur2Ac(oyl-L-Ala-gamma-D-Glu-L-Lys-D-Ala-D-Ala)-di-trans,octa-cis-undecaprenyl diphosphate + UDP-N-acetyl-alpha-D-glucosamine = beta-D-GlcNAc-(1->4)-Mur2Ac(oyl-L-Ala-gamma-D-Glu-L-Lys-D-Ala-D-Ala)-di-trans,octa-cis-undecaprenyl diphosphate + UDP + H(+) [RHEA:23192]
  Location: Cell membrane; Peripheral membrane protein; Cytoplasmic side
  Evidence for the pathway: by sequence model
Member: Glutamate racemase, gene murI (SaurJH1_1231), UniProt A6U0W7, EC 5.1.1.3
  L-glutamate = D-glutamate [RHEA:12813]
  Evidence for the pathway: by sequence model

Pathway: peptidoglycan biosynthesis (cell wall biogenesis) in Staphylococcus aureus (strain JH1).
